Organism: Histoplasma mississippiense (Darling's disease fungus)

Sub-pathway: AMP from IMP
Step 1 of 2: Adenylosuccinate synthetase, gene HCAG_06743, UniProt A6R8V2, EC 6.3.4.4
  IMP + L-aspartate + GTP = N(6)-(1,2-dicarboxyethyl)-AMP + GDP + phosphate + 2 H(+) [RHEA:15753]
  Cofactors: Mg(2+)
  Location: Cytoplasm
  Evidence for the pathway: by sequence model

Pathway: AMP biosynthesis via de novo pathway (purine metabolism) in Histoplasma mississippiense (Darling's disease fungus).
